Pathway figure: Vascular complications associated with aortic thrombosis in COVID-19
Paper: Surgical and Endovascular Management of Aortic Thrombosis in COVID-19 and Vaccine-Induced Immune Thrombotic Thrombocytopenia. Rojan Abdollahzadeh Mirali, et al. Vasc Health Risk Manag. 2025;21(NA). PMC12672161, F1

Caption: Schematic representation of vascular complications associated with aortic thrombosis in COVID-19. The figure illustrates thrombus formation, vascular obstruction, and potential sequelae, including embolization and aortic dissection. Differences between CAC and VITT are highlighted, including the complete mechanistic pathway for VITT: vaccine-induced PF4-antibody complexes activate platelets via FcγRIIa, leading to aggregation; inflammatory cells (neutrophils) release NETs, and cytokines (IL-1β, TNF-α, IL-6) amplify endothelial activation and coagulopathy via NLRP3 inflammasome. In CAC, endothelial injury from SARS-CoV-2 triggers cytokine storm (IL-6, TNF-α) and complement activation, promoting platelet-rich thrombi on eroded plaques
